Activin E signaling pathway leading to inhibition of adipose tissue development (Human)
Organism: Homo sapiens
Type: Gene Ontology causal activity model
Gene products: ACVR1C, ACVR2B, INHBE, SMAD2, SMAD3

Steps, upstream to downstream:
1. cytokine activity, enabled by INHBE [GO_REF:0000033]
   occurs in: extracellular region [GO_REF:0000033]
   part of: negative regulation of adipose tissue development [GO_REF:0000024]
   directly positively regulates (+) step 2 (ACVR2B activin receptor activity, type II) [GO_REF:0000024]

2. activin receptor activity, type II, enabled by ACVR2B [PMID 8395525]
   occurs in: plasma membrane [GO_REF:0000033]
   part of: negative regulation of adipose tissue development [GO_REF:0000024]
   directly positively regulates (+) step 3 (ACVR1C activin receptor activity, type I) [PMID 8395525]

3. activin receptor activity, type I, enabled by ACVR1C [PMID 12063393]
   occurs in: plasma membrane [PMID 15531507]
   part of: negative regulation of adipose tissue development [GO_REF:0000024]
   directly positively regulates (+) step 5 (SMAD2 DNA-binding transcription activator activity, RNA polymerase II-specific) [PMID 12063393]; step 4 (SMAD3 DNA-binding transcription activator activity, RNA polymerase II-specific) [PMID 12063393]

4. DNA-binding transcription activator activity, RNA polymerase II-specific, enabled by SMAD3 [PMID 24378993]
   occurs in: nucleus [PMID 21947082]
   part of: activin receptor signaling pathway [PMID 15150278]

5. DNA-binding transcription activator activity, RNA polymerase II-specific, enabled by SMAD2 [PMID 9389648]
   occurs in: nucleus [PMID 16751101]
   part of: activin receptor signaling pathway [PMID 15150278]